A mathematical model

Compartments: CCO-CYTOSOL

Species
- ADP: symbol ADP_c; CHEBI:456216; cas 58-64-0; HMDB HMDB01341; PubChem 7058055; KEGG C00008
- ammonium: symbol AMMONIUM_c; CHEBI:28938; cas 14798-03-9; HMDB HMDB41827; PubChem 223; KEGG C01342
- ATP: symbol ATP_c; CHEBI:30616; cas 56-65-5; HMDB HMDB00538; PubChem 5461108; KEGG C00002
- L-glutamate: symbol GLT_c; CHEBI:29985; cas 56-86-0; HMDB HMDB00148; PubChem 5460299; KEGG C00025
- (S)-1-pyrroline-5-carboxylate: symbol L__45__DELTA1__45__PYRROLINE_5__45__CARBOXYLATE_c; CHEBI:17388; cas 2906-39-0; HMDB HMDB01301; PubChem 11966181; KEGG C03912
- gamma-L-glutamyl 5-phosphate: symbol L__45__GLUTAMATE__45__5__45__P_c; CHEBI:58274; HMDB HMDB01228; PubChem 44457531; KEGG C03287
- L-glutamate-5-semialdehyde: symbol L__45__GLUTAMATE_GAMMA__45__SEMIALDEHYDE_c; CHEBI:58066; HMDB HMDB02104; PubChem 49791979; KEGG C01165
- L-ornithine: symbol L__45__ORNITHINE_c; CHEBI:46911; HMDB HMDB00214; PubChem 6992088; KEGG C00077
- NAD(P)+: symbol NAD__45__P__45__OR__45__NOP_c; CHEBI:13390
- NAD(P)H: symbol NADH__45__P__45__OR__45__NOP_c; CHEBI:13392
- NADP+: symbol NADP_c; CHEBI:58349; cas 53-59-8; HMDB HMDB00217; PubChem 15938972; KEGG C00006
- NADPH: symbol NADPH_c; CHEBI:57783; cas 2646-71-1; HMDB HMDB00221; PubChem 15983949; KEGG C00005
- L-proline: symbol PRO_c; CHEBI:60039; cas 147-85-3; HMDB HMDB00162; PubChem 6971047; KEGG C00148
- H+: symbol PROTON_c; CHEBI:15378; cas 12408-02-5; HMDB HMDB59597; PubChem 1038; KEGG C00080
- phosphate: symbol Pi_c; CHEBI:43474; cas 14265-44-2; HMDB HMDB00973; PubChem 3681305
- H2O: symbol WATER_c; CHEBI:15377; cas 7732-18-5; HMDB HMDB02111; PubChem 962; KEGG C00001

Reactions
1. SPONTPRO-RXN: H+ + H2O + (S)-1-pyrroline-5-carboxylate <=> L-glutamate-5-semialdehyde
   rhea 28237, KEGG R03314
2. GLUTKIN-RXN: L-glutamate + ATP => gamma-L-glutamyl 5-phosphate + ADP
   EC 2.7.2.11, rhea 14878, KEGG R00239
3. GLUTSEMIALDEHYDROG-RXN: gamma-L-glutamyl 5-phosphate + NADPH + H+ => L-glutamate-5-semialdehyde + phosphate + NADP+
   EC 1.2.1.41, rhea 19543, KEGG R03313
4. ORNITHINE-CYCLODEAMINASE-RXN: L-ornithine => L-proline + ammonium
   EC 4.3.1.12, rhea 24369, KEGG R00671
5. PYRROLINECARBREDUCT-RXN: (S)-1-pyrroline-5-carboxylate + NAD(P)H + 2 H+ => L-proline + NAD(P)+
   EC 1.5.1.2, rhea 14107, KEGG R01251

This is Generated from the BioCyc Pathway/Genome Database Rhodospirillum rubrum ATCC 11170 (SBML model, repository pnnl/Pathway_Controlled_Optimization).